Dicarbonyl stress and RAGE signaling
Dicarbonyl Stress and Atherosclerosis: Is It All RAGE?. Ranganath Muniyappa, et al. Diabetes. 2014 Nov;63(11):3587-3589. PMC4207397, F1

Dicarbonyl stress and RAGE signaling. Increased flux through the glycolytic pathway increases MG formation. Reduced GLO1 activity in this setting decreases the degradation of MG, resulting in excess formation of MG-H1. MG-H1 activates RAGE. RAGE activation leads to increased ROS production that subsequently activates the transcription factor, nuclear factor-κΒ (NF-κB), to stimulate the expression of adhesion molecules and chemokines. P, phosphorylation.

Possible Homo sapiens genes, matched automatically to the figure's text: GLO1, ICAM1, VCAM1
